# septin 6/8/11
KEGG ortholog K16939
Symbol: SEPT6_8_11

[Pathways]
* Bacterial invasion of epithelial cells (map05100)
* Shigellosis (map05131)

[Functional classification]
* KEGG Orthology (KO) > Brite Hierarchies > Protein families: signaling and cellular processes > Cilium and associated proteins
* KEGG Orthology (KO) > Brite Hierarchies > Protein families: signaling and cellular processes > Cytoskeleton proteins
* KEGG Orthology (KO) > Brite Hierarchies > Protein families: signaling and cellular processes > Exosome
* Cilium and associated proteins > Motile cilia and associated proteins > Sperm associated proteins
* Cytoskeleton proteins > Eukaryotic cytoskeleton proteins > Septins > Septins > Group 1
* Exosome > Exosomal proteins > Exosomal proteins of haemopoietic cells  (B-cell, T-cell, DC-cell, reticulocyte, and mast cell)

[Genes in model organisms]
* Homo sapiens (human): SEPTIN6, SEPTIN8, SEPTIN11
* Mus musculus (house mouse): Septin8, Septin11, Septin6
* Drosophila melanogaster (fruit fly): Septin5, Septin2
* Caenorhabditis elegans (nematode): unc-61
* Rattus norvegicus (rat): Septin8, Septin11, Septin6
* Danio rerio (zebrafish): septin8a, septin6, septin8b

[References]
* Kim CS et al. An RNA-binding protein, hnRNP A1, and a scaffold protein, septin 6, facilitate hepatitis C virus replication. J Virol 81:3852-65 (2007) PMID:17229681
